# NMI homodimer

Organism: Homo sapiens
Source: CORUM
Purification: coimmunoprecipitation
Reference: PMID 11916966

Homodimerization of Nmi enhanced its association with BRCA1.

Subunits (1):
- NMI (N-myc and STAT interactor): N-myc-interactor; 2 copies

Functions: protein-containing complex assembly
